Signalling mechanisms regulating phenotypic changes in breast cancer cells
Signalling mechanisms regulating phenotypic changes in breast cancer cells. Natalia Volinsky, et al. Biosci Rep. 2015;35(2):e00178. PMC4370098, F7

Upon HRG binding, ErbB3/4 receptors form hetero- or homo-dimers with other members of the ErbB family RTKs. Dimerization and transphosphorylation result in activation of two major signalling pathways: MAPK/ERK and PI3K. MAPK/ERK pathway activation promotes cell proliferation [,], whereas the PI3K pathway, often activated in breast cancer, was described as an anti-apoptotic and pro-survival pathway [–]. In the present study we demonstrate that the PI3K–mTOR axis also mediates phenotypic changes in MCF-7 breast cancer cells associated with massive production and accumulation of lipids. Akt activated downstream to the PI3K is a crucial element in mediating phenotypic changes; it activates ACLY that produces acetyl-CoA and mTORC1, crucial for lipids synthesis in these cells. Overall, ErbB receptors activation, leading to cell survival, proliferation and metabolic changes, contributes to tumour development and progression.

Text mining of the figure suggests these Homo sapiens genes: SRC, CSK, MTOR, PTEN, C2, ACLY, TSC2, TSC1
Text mining of the figure suggests these Mus musculus genes: Src, Csk, Mtor, Pten, C2, Acly, Tsc2, Tsc1
